HTR6 (Homo sapiens): relations recorded in PhosphoSitePlus

HTR6 has its phosphorylation controlled by CDK5 [PMID 32047117].